MNXR191049: Fatty acid synthase n C120

Reaction: decanoate + malonyl-CoA + 3 H(+) + 2 NADPH = CO2 + dodecanoate + 2 NADP(+) + CoA + H2O
Mass and charge balanced.
Compounds:
- decanoate (MNXM1043; chebi:27689), C10H19O2, charge -1, SMILES CCCCCCCCCC(=O)[O-]
- malonyl-CoA (MNXM1106093; chebi:57384), C24H33N7O19P3S, charge -5, SMILES CC(C)(COP(=O)([O-])OP(=O)([O-])OC[C@H]1O[C@@H](N2C=NC3=C2N=CN=C3N)[C@H](O)[C@@H]1OP(=O)([O-])[O-])[C@@H](O)C(=O)NCCC(=O)NCCSC(=O)CC(=O)[O-]
- H(+) (MNXM1; mnx:PROTON), H, charge 1, SMILES [H+]
- NADPH (MNXM738702; chebi:57783), C21H26N7O17P3, charge -4, SMILES NC(=O)C1=CN([C@@H]2O[C@H](COP(=O)([O-])OP(=O)([O-])OC[C@H]3O[C@@H](N4C=NC5=C4N=CN=C5N)[C@H](OP(=O)([O-])[O-])[C@@H]3O)[C@@H](O)[C@H]2O)C=CC1
- CO2 (MNXM13; chebi:16526), CO2, charge 0, SMILES O=C=O
- dodecanoate (MNXM402; chebi:18262), C12H23O2, charge -1, SMILES CCCCCCCCCCCC(=O)[O-]
- NADP(+) (MNXM5; chebi:58349), C21H25N7O17P3, charge -3, SMILES NC(=O)C1=CC=C[N+]([C@@H]2O[C@H](COP(=O)([O-])OP(=O)([O-])OC[C@H]3O[C@@H](N4C=NC5=C4N=CN=C5N)[C@H](OP(=O)([O-])[O-])[C@@H]3O)[C@@H](O)[C@H]2O)=C1
- CoA (MNXM727276; chebi:57287), C21H32N7O16P3S, charge -4, SMILES CC(C)(COP(=O)([O-])OP(=O)([O-])OC[C@H]1O[C@@H](N2C=NC3=C2N=CN=C3N)[C@H](O)[C@@H]1OP(=O)([O-])[O-])[C@@H](O)C(=O)NCCC(=O)NCCS
- H2O (WATER; mnx:WATER), H2O, charge 0, SMILES [H]O[H]
EC numbers: 2.3.1.85 (fatty-acid synthase system)

The same reaction in each source database:
- BiGG FAS120 (Fatty acid synthase n C120): CO2 CO2 + Coenzyme A + Dodecanoate (n-C12:0) + H2O H2O + 2 Nicotinamide adenine dinucleotide phosphate = Decanoate (n-C10:0) + 3 H+ + Malonyl CoA C24H33N7O19P3S + 2 Nicotinamide adenine dinucleotide phosphate - reduced
- ModelSEED rxn09440 (fatty acid synthase (n-C12:0); FAS120): 2 NADPH + 3 H+ + Malonyl-CoA + Decanoate = H2O + 2 NADP + CoA + CO2 + ddca
